Automatic matches of the figure's words to Homo sapiens gene names (unchecked): TGFB2, SMAD4, TGFB3, SMAD2, TGFB1

Caption: Smad2 component of the TGF-beta signaling pathway. Not all protein forms and pathway branches are indicated. The steps shown are preceded by phosphorylation of Smad4, TGF-beta binding to the receptor, and receptor phosphorylation. Step 1: Phosphorylation of Smad2 by TGF beta receptor I. Step 2: Complex formation of Smad2 and Smad4. Step 3: Nuclear import of Smad2:Smad4. Step 4: Binding of Smad2:Smad4 complex coactivator to responsive element.
Paper: Framework for a Protein Ontology. Darren A Natale, et al. BMC Bioinformatics. 2007;8(Suppl 9):S1-S1. PMC2217659, F3
Pathway figure: Smad2 component of the TGF-beta signaling pathway
